Receptor: plxnd1
Organism: Danio rerio

Ligands in cell-cell communication lists:
1. sema3c: listed by CellChatDB, ConnectomeDB2025; SEMA3 signalling; secreted signaling; inferred from the human pair; PMID 27533782, 15239958, 26194913
2. sema3e: listed by CellChatDB, ConnectomeDB2025; SEMA3 signalling; secreted signaling; inferred from the human pair; PMID 22325954, 15550623, 20664171
3. sema3bl: listed by ConnectomeDB2025; inferred from the human pair; PMID 27880905
4. sema3d (Semaphorin-3D): listed by ConnectomeDB2025; PMID 26243191, 27799363
5. sema4ab: listed by ConnectomeDB2025; inferred from the human pair; PMID 17318185, 22442441